Revealing of a novel double bond reductase related to perilla ketone biosynthesis in Perilla frutescens
The revealing of a novel double bond reductase related to perilla ketone biosynthesis in Perilla frutescens. Peina Zhou, et al. BMC Plant Biol. 2023;23:345. PMC10311769, F2

Biosynthesis of terpenoids and expression of related DEGs across four levels of P. frutescens leaves. Highly expressed genes are indicated in purple, whereas lowly expressed genes are in green. From left to right, the four levels were L4, L6, L8, and L9. Genes in blue are involved in the MEP and monoterpenoid biosynthesis pathways, and genes in black are involved in the MVA pathway. Dashed arrows in the yellow boxes indicate unknown biosynthetic pathways of perilla ketone. Abbreviations: DOXP, 1-Deoxy-D-xylulose 5-phosphate; MEP, 2-C-Methyl-D-erythritol 4-phosphate; CDP-ME, 4-(Cytidine 5’-diphospho)-2-C-methyl-D-erythritol; CDP-MEP, 2-Phospho-4-(cytidine 5’-diphospho)-2-C-methyl-D-erythritol; MECP, 2-C-Methyl-D-erythritol 2,4-cyclodiphosphate; HMBPP, 1-Hydroxy-2-methyl-2-butenyl 4-diphosphate; IPP, isopentenyl diphosphate; DMAPP, dimethylallyl diphosphate; AACT, acetyl-CoA acetyltransferase; HMGS, hydroxymethylglutaryl-CoA; HMGCR, hydroxymethylglutaryl-CoA reductase synthase; MVK, mevalonate kinase; PMK, phosphomevalonate kinase; MVD, mevalonate diphosphate decarboxylase; MVA, Mevalonic acid; MVA-5-P, Mevalonic acid 5-phosphate; MVAPP, 5-Diphosphomevalonic acid; FPP, Farnesyl diphosphate. The biosynthesis was redrawn based on map 00900 and 00902 (https://www.genome.jp/pathway/map00900, https://www.genome.jp/entry/map00902)

Text mining of the figure suggests these Homo sapiens genes: MTR, MVK, MVD, KLHL27
